One subsystem of Kluyveromyces_marxianus-GEM, a genome-scale metabolic model of Kluyveromyces marxianus: 2 reactions and 1 gene.

reaction | equation | compartment | EC | gene rule | PMID
1-naphthaldehyde[c]+H2O[c]+NAD[c]<=>1-naphthoic acid[c]+H+[c]+NADH[c] | 1-naphthaldehyde + H2O + NAD <-> 1-naphthoic acid + H+ + NADH | cytoplasm | 1.2.1.- | ALDH22A1 | -
2-naphthaldehyde[c]+H2O[c]+NAD[c]<=>2-naphthoic acid[c]+H+[c]+NADH[c] | 2-naphthaldehyde + H2O + NAD <-> 2-naphthoic acid + H+ + NADH | cytoplasm | 1.2.1.- | ALDH22A1 | -

Subsystem: Naphthalene degradation